Ritonavir
organism not stated, Comparative Toxicogenomics Database, MeSH D019438

Ritonavir results in decreased activity of protein:
- CYP2B6 (PMID 12598790)
- CYP3A4 (PMID 17581594)

Ritonavir results in decreased expression of protein:
- CYP3A4 (PMID 23548184)

Interactions in context:
- CYP3A4 protein affects the metabolism of Ritonavir (PMID 11197575)

Effects on cell and tissue processes:
- Ritonavir inhibits the reaction [TNF protein results in increased apoptotic process], in Cell Line, Tumor (PMID 12578750)
- Ritonavir results in decreased cell population proliferation, in Cell Line, Tumor (PMID 18000394)
